CBFA2T2: pathway-derived functional interactions
Reactome functional interaction network. Organism: Homo sapiens.

CBFA2T2 is acted on by [expression control] EP300, FOXA1, FOXA2, ZNF274.